# 6-deoxy-6-sulfo-D-galactopyranose:NAD+ 1-oxidoreductase
KEGG reaction R13611

Equation
Sulfofucose + NAD+ <=> 6-Deoxy-6-sulfo-D-galactono-1,5-lactone + NADH + H+

Pathways
* Sulfoquinovose metabolism (map00566)

Enzymes
* sulfofucose 1-dehydrogenase (EC 1.1.1.444)

Orthologs
* sulfofucose 1-dehydrogenase (sfcH, K28731)
